MNXR195216: chitinase

Reaction: 4-Methylumbelliferyl-beta-D-N,N',N''-triacetylchitotrioside + H2O = 4-methylumbelliferone + Tri-N-acetylchitotriose
Mass and charge balanced.
Compounds:
- 4-Methylumbelliferyl-beta-D-N,N',N''-triacetylchitotrioside (MNXM1133083; sabiorkM:32241), C34H47N3O18, charge 0, SMILES CC1=CC(=O)OC2=C1C=CC(O[C@@H]1O[C@H](CO)[C@@H](O[C@@H]3O[C@H](CO)[C@@H](O[C@@H]4O[C@H](CO)[C@@H](O)[C@H](O)[C@H]4N=C(C)O)[C@H](O)[C@H]3N=C(C)O)[C@H](O)[C@H]1N=C(C)O)=C2
- H2O (WATER; mnx:WATER), H2O, charge 0, SMILES [H]O[H]
- 4-methylumbelliferone (MNXM3866; chebi:17224), C10H8O3, charge 0, SMILES CC1=CC(=O)OC2=C1C=CC(O)=C2
- Tri-N-acetylchitotriose (MNXM87686; chebi:184133), C24H41N3O16, charge 0, SMILES CC(=O)N[C@H]1[C@H](O[C@@H]([C@H](O)[C@H](C=O)NC(C)=O)[C@H](O)CO)O[C@H](CO)[C@@H](O[C@@H]2O[C@H](CO)[C@@H](O)[C@H](O)[C@H]2NC(C)=O)[C@@H]1O
EC numbers: 3.2.1.14 (chitinase)

The same reaction in each source database:
- SABIO-RK 15838: H2O + 4-Methylumbelliferyl-beta-D-N,N',N''-triacetylchitotrioside = 4-Methylumbelliferone + N,N',N''-Triacetylchitotriose
